# Sesquiterpenoid Biosynthesis (SMP0121205, PW122499)

Organism: Arabidopsis thaliana
Category: Metabolite Pathway / Metabolic

## Summary
Sesquiterpenoids have 15 carbons and three isoprene units. They are derived from farnesyl diphosphate. They may contain rings or be acyclic, depending on the bonds formed by the loss of the diphosphate group. First, the terpenoid backbone is synthesized, producing farnesyl pyrophosphate. Two molecules of farnesyl pyrophosphate then join together to form presqualene diphosphate, catalyzed by squalene synthase 1. Then, the same enzyme removes the pyrophosphate group and replaces it with a hydrogen ion, forming squalene. Squalene then undergoes oxidation of one of its bonds via squlene monooxygenase 1, to form (S)-2,3-epoxysqualene. This may then proceed to the steroid biosynthesis pathway or may react with an isomerase or lyase to form a chair-chair-chair-boat triterpenoid. Similarly, squalene may interact with an isomerase or lyase to form a chair-chair-chair-chair triterpenoid. After the backbone is complete, farnesyl pyrophosphate can have its pyrophosphate removed by different enzymes, leading to different conformations of sesquiterpenoids. If it interacts with (Z)-gamma-bisabolene synthase, it forms gamma-bisabolene. If it interacts wtih (+)-alpha-barbatene synthase, it forms (+)-alpha-barbatene, if it interacts wtih beta-chamigrene synthase it forms (+)-beta-chamigrene, and finally if it interacts with thujopsene synthase it forms (+)-thujopsene.

## Proteins
squalene monooxygenase 1 (XF1, Q9SM02); squalene synthase 1 (SQS1, P53799); sesquiterpene synthase (AT5G44630, Q4KSH9); (Z)-gamma-bisabolene synthase 1 (TPS12, Q9T0J9)

## Metabolites
(+)-Thujopsene; (+)-α-barbatene; (+)-β-Chamigrene; (S)-2,3-Epoxysqualene; Chair-chair-chair-boat triterpenoid; Chair-chair-chair-chair Triterpenoid; Farnesyl pyrophosphate; Hydrogen Ion; NADP; NADPH; Oxygen; Presqualene diphosphate; Pyrophosphate; Squalene; Water; [Oxidized NADPH---hemoprotein reductase]; [Reduced NADPH---hemoprotein reductase]; γ-bisabolene

## Reactions and transport
1. Farnesyl pyrophosphate => (+)-Thujopsene + Pyrophosphate; catalyst: sesquiterpene synthase (AT5G44630); EC 4.2.3.79; in Cytosol
2. Farnesyl pyrophosphate => Pyrophosphate + (+)-β-Chamigrene; catalyst: sesquiterpene synthase (AT5G44630); EC 4.2.3.78; in Cytosol
3. Farnesyl pyrophosphate => (+)-α-barbatene + Pyrophosphate; catalyst: sesquiterpene synthase (AT5G44630); EC 4.2.3.69; in Cytosol
4. Farnesyl pyrophosphate => γ-bisabolene + Pyrophosphate; catalyst: (Z)-gamma-bisabolene synthase 1 (TPS12); EC 4.2.3.40; in Cytosol
5. 2 Farnesyl pyrophosphate => Pyrophosphate + Presqualene diphosphate; catalyst: squalene synthase 1 (SQS1); in Endoplasmic Reticulum Membrane
6. NADPH + Presqualene diphosphate + Hydrogen Ion => Squalene + Pyrophosphate + NADP; catalyst: squalene synthase 1 (SQS1); in Endoplasmic Reticulum Membrane
7. Squalene => Chair-chair-chair-chair Triterpenoid; EC 4.2.1.-
8. Oxygen + Squalene + [Reduced NADPH---hemoprotein reductase] => Water + (S)-2,3-Epoxysqualene + [Oxidized NADPH---hemoprotein reductase]; catalyst: squalene monooxygenase 1 (XF1); EC 1.14.14.17; in Endoplasmic Reticulum Membrane
9. (S)-2,3-Epoxysqualene => Chair-chair-chair-boat triterpenoid

## Linked pathways
Steroid Biosynthesis via (S)-2,3-Epoxysqualene; Terpenoid Backbone Biosynthesis (SMP0121210) via Farnesyl pyrophosphate

## References
PMID 9371761, PMID 18363779, PMID 16579958, PMID 12011356, PMID 17226502, PMID 9442047, PMID 19030608, PMID 21876149, PMID 18356490, PMID 15148404, PMID 7892265, PMID 9363754